# XRCC6
Organism: Homo sapiens

Complexes listed under this subunit:
1. XRCC6, XRCC5, PAXX, NHEJ1 [PDB; PDB:7zyg]
2. XRCC6 x4, XRCC5 x4, APLF x4 [PDB; PDB:6erf]
3. XRCC6 x4, XRCC5 x4, PAXX x2 [PDB; PDB:7zwa, PDB:8asc]
4. DEAF1- complex: DEAF1, XRCC6, XRCC5 [CORUM; PMID 22442688]
5. XRCC6 x2, XRCC5 x2, LIG4 x2, XRCC4 x4, NHEJ1 x2 [PDB; PDB:7lsy]
6. XRCC6 x2, XRCC5 x2, NHEJ1 x2 [PDB; PDB:6erg, PDB:6erh, PDB:9iol]
7. TRF2-Ku complex: XRCC6, XRCC5, TERF2 [CORUM, Compleat; PMID 10984620]
8. Ku antigen-NARG1 complex: XRCC6, XRCC5, NAA15 [CORUM, Compleat; PMID 12145306]
9. Ku-ORC complex: ORC4, XRCC6, XRCC5, ORC2, ORC3, ORC6 [CORUM, Compleat; PMID 15910003]
10. WRN-Ku70-Ku80-PARP1 complex: PARP1, XRCC6, XRCC5, WRN [CORUM, Compleat; PMID 14734561]
11. XRCC6 x2, XRCC5 x2, LIG4 x2, XRCC4 x4, PAXX x2, NHEJ1 x2, POLM x2 [PDB; PDB:9cq3, PDB:9n81]
12. Ku antigen-YY1-alphaMyHC promoter complex: XRCC6, XRCC5, YY1 [CORUM, Compleat; PMID 15367688]
13. XRCC6-XRCC5-WRN complex: XRCC6, XRCC5, WRN [CORUM, Compleat, hu.MAP2, hu.MAP3; PMID 10783163]
14. Rap1 complex: PARP1, XRCC6, XRCC5, MRE11, TERF2, RAD50, TERF2IP [CORUM, Compleat; PMID 15100233]
15. TERF2-RAP1 complex: XRCC6, XRCC5, MRE11, TERF2, RAD50, TINF2, TERF2IP [CORUM, Compleat; PMID 15383534]
16. XRCC6 x2, XRCC5 x2, LIG4 x2, XRCC4 x4, PAXX x2, NHEJ1 x2 [PDB; PDB:9n83, PDB:9n82, PDB:9cq6, PDB:9cqc]
17. Rag1-Rag2-Ku70-Ku80 protein-DNA complex: HMGB1, XRCC6, XRCC5, RAG1, HMGB2, RAG2 [Compleat; PMID 9094713]
18. DNA double-strand break end-joining complex: NBN, XRCC6, XRCC5, LIG4, MRE11, XRCC4, RAD50 [CORUM, Compleat; PMID 11809878]
19. nuclear telomere cap complex: TERT, XRCC6, XRCC5, TERF1, TERF2, ACD, TINF2, POT1, TERF2IP [Compleat; PMID 7502076, 15100233, 15181449, 16880378, 15632080]
20. HT_DM_Cluster19: TFAP2A, PARP1, XRCC6, XRCC5, RFC4, RFC2, RFC1, RFC5, RFC3, LIG4, TFAM, XPC, TFAP2E, TFAP2D, TFAP2B, TFAP2C, ARX [Compleat; PMID 22036573]
21. Ku antigen complex: XRCC6, XRCC5 [CORUM, Compleat, ComplexPortal, KEGG-MEDICUS, PDB, SPIKE, hu.MAP2; PMID 10783163, 16713581, 14755292, 8509423, 12518983; PDB:7axz, PDB:7zvt, PDB:1jey, PDB:7zt6, PDB:1jeq, PDB:7z6o]